trametinib
Mus musculus, Comparative Toxicogenomics Database, MeSH C560077

Trametinib results in decreased phosphorylation of protein:
- Map2k1 (PMID 37116855)

Interactions in context:
- trametinib inhibits the reaction [Sodium Acetate results in decreased expression of ACAN mRNA] (PMID 40403335)
- trametinib inhibits the reaction [Poly I-C results in increased degradation of APPL1 protein] (PMID 25780039)
- [trametinib co-treated with 6-bromoindirubin-3'-oxime] results in decreased expression of BAX protein (PMID 37116855)
- [trametinib co-treated with 6-bromoindirubin-3'-oxime] results in increased expression of BCL2 protein (PMID 37116855)
- [trametinib co-treated with 6-bromoindirubin-3'-oxime] results in decreased cleavage of CASP3 protein (PMID 37116855)
- trametinib promotes the reaction [Lipopolysaccharides results in increased expression of CCL5 mRNA] (PMID 25780039)
- trametinib promotes the reaction [Poly I-C results in increased expression of CCL5 mRNA] (PMID 25780039)
- trametinib inhibits the reaction [Sodium Acetate results in decreased expression of COL2A1 mRNA] (PMID 40403335)
- [trametinib co-treated with 6-bromoindirubin-3'-oxime] results in decreased expression of CTNNB1 protein (PMID 37116855)
- trametinib promotes the reaction [Lipopolysaccharides results in increased expression of CXCL10 mRNA] (PMID 25780039)
- trametinib promotes the reaction [Poly I-C results in increased expression of CXCL10 mRNA] (PMID 25780039)
- [trametinib co-treated with 6-bromoindirubin-3'-oxime] affects the phosphorylation of GSK3B protein (PMID 37116855)
- trametinib promotes the reaction [Lipopolysaccharides results in increased expression of IFNB1 mRNA] (PMID 25780039)
- trametinib promotes the reaction [Poly I-C results in increased expression of IFNB1 mRNA] (PMID 25780039)
- trametinib promotes the reaction [Lipopolysaccharides results in increased phosphorylation of IRF3 protein] (PMID 25780039)
- trametinib inhibits the reaction [camostat results in increased phosphorylation of MAPK1 protein] (PMID 25104499)
- trametinib inhibits the reaction [Lipopolysaccharides results in increased phosphorylation of MAPK1 protein] (PMID 25780039)
- trametinib inhibits the reaction [Poly I-C results in increased phosphorylation of MAPK1 protein] (PMID 25780039)
- trametinib inhibits the reaction [Sodium Acetate results in increased phosphorylation of MAPK1 protein] (PMID 40403335)
- trametinib inhibits the reaction [camostat results in increased phosphorylation of MAPK3 protein] (PMID 25104499)
- trametinib inhibits the reaction [Lipopolysaccharides results in increased phosphorylation of MAPK3 protein] (PMID 25780039)
- trametinib inhibits the reaction [Poly I-C results in increased phosphorylation of MAPK3 protein] (PMID 25780039)
- trametinib inhibits the reaction [Sodium Acetate results in increased phosphorylation of MAPK3 protein] (PMID 40403335)
- [trametinib co-treated with 6-bromoindirubin-3'-oxime] results in increased expression of MKI67 protein (PMID 37116855)

Effects on cell and tissue processes:
- trametinib inhibits the reaction [camostat results in increased cell population proliferation], in Pancreas (PMID 25104499)
- trametinib inhibits the reaction [camostat results in increased DNA replication], in Pancreas (PMID 25104499)
- trametinib results in increased negative regulation of ERK1 and ERK2 cascade, in RAW 264.7 Cells (PMID 25780039)
- [trametinib co-treated with 6-bromoindirubin-3'-oxime] results in increased positive regulation of canonical Wnt signaling pathway, in Uterus (PMID 37116855)
- trametinib inhibits the reaction [camostat results in increased RNA biosynthetic process], in Pancreas (PMID 25104499)
- trametinib inhibits the reaction [camostat results in increased translation], in Pancreas (PMID 25104499)
